Possible Homo sapiens genes, matched automatically to the figure's text: MYD88, TLR4, NLRP3, TXNIP

Caption: This diagram depicts both the canonical and non-canonical pathways that activate the NLRP3 inflammasome and initiate pyroptosis. In the canonical pathway, TLR4 recognizes PAMPs or DAMPs, recruits MyD88, and activates NF-κB signaling. This promotes the transcription of NLRP3 and pro-IL-1β. Cellular stressors—including ion flux (K+ efflux, Ca2+/Na+ influx), reactive oxygen species (ROS), and mitochondrial damage—cause the release of mtDNA and activate TXNIP. TXNIP then binds to and activates NLRP3. This results in the recruitment of ASC and pro-caspase-1, forming the inflammasome complex. Activated caspase-1 cleaves pro-IL-1β into IL-1β and gasdermin D into its active N-terminal fragment, thereby triggering pyroptosis. In the non-canonical pathway, intracellular LPS directly activates caspase-4, which cleaves gasdermin D. This promotes pyroptosis and indirectly activates the NLRP3 inflammasome
Paper: Advances in research on propofol-induced postoperative cognitive dysfunction via Piezo channels. Han Xue, et al. Front Mol Neurosci. 2025;18(NA). PMC12497585, F2
Pathway figure: This diagram depicts both the canonical and non-canonical pathways that activate the NLRP3 inflammasome and initiate pyroptosis
